Organism: Escherichia coli O157:H7 (strain EC4115 / EHEC)

Sub-pathway: phosphatidylethanolamine from CDP-diacylglycerol
Step 2 of 2: Phosphatidylserine decarboxylase proenzyme, gene psd (ECH74115_5676), UniProt B5Z2G9, EC 4.1.1.65
  a 1,2-diacyl-sn-glycero-3-phospho-L-serine + H(+) = a 1,2-diacyl-sn-glycero-3-phosphoethanolamine + CO2 [RHEA:20828]
  Cofactors: pyruvate
  Location: Cell membrane; Peripheral membrane protein
  Function: Catalyzes the formation of phosphatidylethanolamine (PtdEtn) from phosphatidylserine (PtdSer).
  Evidence for the pathway: by sequence model

Pathway: phosphatidylethanolamine biosynthesis (phospholipid metabolism) in Escherichia coli O157:H7 (strain EC4115 / EHEC).
